PGRMC1 (progesterone receptor membrane component 1)
Signalling relations curated in SPIKE. Organism: Homo sapiens.

Interacts with: TIMP2 (Y2H) [PMID 17145710, 17353931]; SFXN1 (Y2H) [PMID 17145710, 17353931]; TRAF6 (Y2H) [PMID 17145710, 17353931]; EFHD1 (Y2H) [PMID 17145710, 17353931]; IKBKE (Y2H) [PMID 17145710, 17353931]; PAK2 (Y2H) [PMID 17145710, 17353931]; ATG5 (Y2H) [PMID 17145710, 17353931]; DNAAF5 (Y2H) [PMID 17145710, 17353931]; NME2 (Y2H) [PMID 17145710, 17353931]; MTNR1A (Y2H) [PMID 17145710]; MPG (Y2H) [PMID 17145710, 17353931]; VHL (Y2H) [PMID 17145710]; HLA-B (Y2H) [PMID 17145710, 17353931]; ABCD3 (Y2H) [PMID 17145710, 17353931]; EIF1B (Y2H) [PMID 17145710]; MCC (Y2H) [PMID 17145710]; DDOST (Y2H) [PMID 17145710, 17353931]